MNXR142938: Chorismate transport via diffusion, chloroplast

Reaction: chorismate [side 1] = chorismate [side 2]
Mass and charge balanced. Transport between compartments.
Compounds:
- chorismate (MNXM337; chebi:29748), C10H8O6, charge -2, SMILES C=C(O[C@@H]1C=C(C(=O)[O-])C=C[C@H]1O)C(=O)[O-]

The same reaction in each source database:
- BiGG CHORt_h (Chorismate transport via diffusion, chloroplast): Chorismate [chloroplast] = Chorismate [cytosol]
- BiGG CHORtex (Chorismate transport via diffusion extracellular to periplasm): Chorismate [periplasm] = Chorismate [extracellular]
- BiGG EX_chor_e (Chorismate exchange): Chorismate [model boundary] = Chorismate [extracellular]
- ModelSEED rxn32592 (TR_met422_c_m): Chorismate [inside] = Chorismate [outside]
- ModelSEED rxn34147 (JM_Cre_685): Chorismate [inside] = Chorismate [outside]
- VMH CHORtex: chorismate [extracellular] => chorismate [periplasm]
